Pathway figure: Molecular and cellular neurocardiology: development, and cellular and molecular adaptations to heart disease
Paper: Molecular and cellular neurocardiology: development, and cellular and molecular adaptations to heart disease. Beth A. Habecker, et al. J Physiol. 2016 Jul 15;594(14):3853-3875. PMC4945713, F3
Possible Homo sapiens genes, matched automatically to the figure's text: TH, CHAT, LIFR, LIF, NGF

Caption: Failing cardiomyocytes induce NGF via an endothelin‐1 mediated pathway and LIF. NGF leads to hyperinnervation (anatomical modulation) and LIF leads to rejuvenation/cholinergic differentiation (functional modulation). This phenomenon shows the expression of catecholaminergic marker such as reduced TH and increased cholinergic (CHT, ChAT) and juvenile markers (PSA‐NCAM). PSA‐NCAM, polysialylated neural cell adhesion molecule; TrkA, tropomyosin‐related kinase A; NGF, nerve growth factor; LIF, leukemia inhibitory factor; LIFR, LIF receptor; TH, tyrosine hydroxylase.
